Possible Homo sapiens genes, matched automatically to the figure's text: FOXP3, TAM, CXCL12

Caption: Schematic diagram of spatial niching and functional state transitions of bCSCs. Note: bCSCs actively engage in multifaceted interactions with immune and stromal cells through diverse signaling pathways, contributing to the establishment of a dynamic immunosuppressive microenvironment. On one hand, bCSCs upregulate PD-L1 and secrete factors such as IL-6 and CXCL12 to recruit TAMs and Tregs, while simultaneously suppressing CD8+ T-cell function. On the other hand, encapsulation by CAFs, along with hypoxic and perivascular niches, creates both physical and metabolic barriers that facilitate reversible transitions between quiescent and activated states of bCSCs. Abbreviations: bCSCs: Breast Cancer Stem Cells; TAM: Tumor-Associated Macrophages; Treg: Regulatory T-Cell; HIF-1α: Hypoxia-Inducible Factor 1-alpha; PD-L1: Programmed Death-Ligand 1; ROS: Reactive Oxygen Species. (Figure created by BioRender)
Paper: From State, Pathway, to Niche: The Ternary Network of Breast Cancer Stem-like Cells Driving Tumor Progression and Combination Therapy Prospects. Sitong Man, et al. Biomolecules. 2026 May;16(5). PMC13204744, F6
Pathway figure: Spatial niching and functional state transitions of bCSCs
